Deiodination of MIT and DIT
KEGG network element N00791, Homo sapiens
Type: Reference

Definition
(MIT,DIT) -- IYD -> Iodide

Steps
Step 1: (MIT,DIT) (3-Iodo-L-tyrosine, 3, 5-Diiodo-L-tyrosine) is converted or moved to Iodide by IYD.

Metabolites
* 3-Iodo-L-tyrosine (C02515)
* 3,5-Diiodo-L-tyrosine (C01060)
* Iodide (C00708)

Genes
* IYD; iodotyrosine deiodinase (GeneID 389434)

Network maps
* TRH-TSH-TH signaling (nt06322)

Pathways
* Thyroid hormone synthesis (hsa04918)

References
* Leung A et al. Role of iodine in thyroid physiology. Expert Rev Endocrinol Metab 5:593-602 (2010) doi:10.1586/eem.10.40
* Shimizu R. Iodotyrosine deiodinase, a novel target of environmental halogenated chemicals for disruption of the thyroid hormone system in mammals. Biol Pharm Bull 37:1430-4 (2014) doi:10.1248/bpb.b14-00240
* Gnidehou S et al. Cloning and characterization of a novel isoform of iodotyrosine dehalogenase 1 (DEHAL1) DEHAL1C from human thyroid: comparisons with DEHAL1 and DEHAL1B. Thyroid 16:715-24 (2006) doi:10.1089/thy.2006.16.715
